Organism: Homo sapiens
Source: DisGeNet, disease

Members (107):
1. ADCY7, AGRN, ANXA2, ANXA4, ANXA5, ANXA6, AQP9, ASMTL, ASXL2, ATP1B1, BAALC, BACH2, BCL2, CAPG, CAPN2, CASP7, CBFB, CCND2, CD33, CD44, CD9, CDK6, CEBPA, CEBPD, CHMP5, CNR2, CSF1R, CSF2, CSF3, CST3, CTNNA1, CTSH, CTSZ, DAPK1, DHX15, DNMT3A, EHD3, EHMT2, EIF4EBP1, ENAH, ENO2, ERG, FAS, FHL2, FLT3, FOXO1, FXYD6, GAS2L1, GATA2, GFI1
2. GTF2I, H1-0, H1-2, HGF, HOXA9, HSPB1, ID2, IDH1, IDH2, IFI30, JAK2, KIT, KMT2A, KMT2C, KRAS, LPAR1, LYL1, MET, MN1, MX1, MYC, MYH11, NF1, NPM1, NRAS, NUP98, PDE4B, PIM2, POU4F1, PSIP1, PTPN11, PXDN, RASGRP1, RGS2, RUNX1, RUNX1T1, RUNX3, S100A10, S100A8, SEPTIN9, SGK1, SPARC, SPI1, SPRY4, STAT3, SVIL, SYNGR1, TCEA2, TNFSF10, TRH
3. TRIO, TSC2, TUBB2A, VOPP1, VSIG4, WT1, ZBTB7A

Category: Acute Myeloid Leukemia (AML-M2)